iCW773R: Lipopolysaccharide Biosynthesis / Recycling
Organism: Corynebacterium glutamicum ATCC 13032
2 reactions and 5 genes.
The model file names no subsystems; reactions are grouped by the subsystem or pathway that their identifiers have in BiGG, VMH, KEGG or MetaCyc, so a group may be only a fragment of its pathway.

1. UDP-3-O-(3-hydroxymyristoyl)glucosamine acyltransferase (U23GAAT), EC 2.3.1.119
   (R)-3-Hydroxytetradecanoyl-[acyl-carrier protein] + UDP-3-O-(3-hydroxytetradecanoyl)-D-glucosamine -> acyl carrier protein + H+ + UDP-2,3-bis(3-hydroxytetradecanoyl)glucosamine  (cytosol)
   Genes: CGL_RS06955 or Cgl2254 or cg3050 or tmaT or CGL_RS14400

2. UDP-N-acetylglucosamine acyltransferase (UAGAAT), EC 2.3.1.129
   (R)-3-Hydroxytetradecanoyl-[acyl-carrier protein] + UDP-N-acetyl-D-glucosamine <-> acyl carrier protein + UDP-3-O-(3-hydroxytetradecanoyl)-N-acetylglucosamine  (cytosol)
   Genes: CGL_RS06955 or Cgl2254 or cg3050 or tmaT or CGL_RS14400

Genes: CGL_RS06955, Cgl2254, cg3050, tmaT, CGL_RS14400